MNXR159767: Sialidase, Cytosol (Neu2)

Reaction: Ganglioside GM1 (homo sapiens) + N-acetyl-beta-neuraminate = GD1a (homo sapiens) + H2O
Not balanced or not checked.

The same reaction in each source database:
- BiGG NEU21 (Sialidase, Cytosol (Neu2)): N-Acetylneuraminate + Ganglioside GM1 (homo sapiens) = H2O H2O + GD1a (homo sapiens)
- BiGG NEU32e (Sialidase, Plasma Membrane (Neu3)): N-Acetylneuraminate + Ganglioside GM1 (homo sapiens) = H2O H2O + GD1a (homo sapiens)
- BiGG NEU38n (Sialidase, Nucleus (Neu3 Or Neu1)): N-Acetylneuraminate + Ganglioside GM1 (homo sapiens) = H2O H2O + GD1a (homo sapiens)
